Organism: Homo sapiens
Source: miRTarBase
Content: experimentally tested microRNA to target interactions; genes are those of the organism named

Weak evidence from HITS-CLIP, PMID 19536157 (1):
AMZ1

Weak evidence from HITS-CLIP, PMID 23313552 (3):
H2BC11 LIFR UBE2V2

Weak evidence from HITS-CLIP, PMID 23824327 (2):
DPY19L4, URGCP-MRPS24

Weak evidence from PAR-CLIP, PMID 20371350 (3):
- ATF7IP (activating transcription factor 7 interacting protein)
- GDNF (glial cell derived neurotrophic factor)
- PCARE (photoreceptor cilium actin regulator)

Weak evidence from PAR-CLIP, PMID 21572407 (2):
BAZ2A, MAPK6

Weak evidence from PAR-CLIP, PMID 22291592 (1):
KIAA1614

Weak evidence from PAR-CLIP, PMID 23446348 (2):
TXNIP, CEP19

Weak evidence from PAR-CLIP, PMID 23592263 (4):
- CALM3 (calmodulin 3)
- DDX3X (DEAD-box helicase 3 X-linked)
- EFHD2 (EF-hand domain family member D2)
- URM1 (ubiquitin related modifier 1)

Weak evidence from PAR-CLIP, PMID 27292025 (1):
- WASF2 (WASP family member 2)

microRNA: hsa-miR-4304
